Caption: Mechanisms of dysbiosis-mediated intestinal dysfunction in IBS. In dysbiosis related to IBS, both the quality and quantity of microbial metabolites (BA, SCFAs, Vit D, B6, Trp-related), neurotransmitters (His, Glu, GABA, NA, DA, ACh), compounds (TLR ligands), neuroendocrine factors (GLP-1, PYY), and protases are significantly altered as compared with those in a healthy condition. In addition, activated 5-HT with weakened Ind and Kyn signaling can be observed in the Trp pathway. These alternations potentially increase mucosal permeability, while microbial products (TLR ligands, etc.) or antigens can easily penetrate into sub-mucosal areas and stimulate immune cells, thus inducing low-grade inflammation. Prolonged mucosal inflammation and some microbial products directly or indirectly influence ENS and CNS functions through CRH/HPA, GI motility alteration, and hypersensitivity as part of the pathogenesis of IBS. BA, bile acids; SCFA, short-chain fatty acids; Vit, vitamin; Trp, tryptophan; QS, quorum sensing; 5-HT, 5-hydroxytryptamine; Ind, indole; Kyn, kynurenine; His, histamine; Glu, glutamine; GABA, γ-aminobutyric acid; NA, noradrenaline; DA, dopamine; Ach, acetylcholine; GLP-1, glucagon-like peptide-1; PYY, Peptide YY; AhR, aryl hydrocarbon receptor; PARs, protease activated receptors; TJ, tight junction; TLRs, toll-like receptors; EC cells, enterochromaffin cells; CRH/HPA, corticotropin-releasing hormone/hypothalamic-pituitary-adrenal axis; ENS; enteric nervous system; CNS; central nervous system.
Paper: Molecular Mechanisms of Microbiota-Mediated Pathology in Irritable Bowel Syndrome. Yoshiyuki Mishima, et al. Int J Mol Sci. 2020 Nov;21(22):8664. PMC7698457, F2
Pathway figure: Dysbiosis-mediated intestinal dysfunction in IBS
